dme-miR-13a-3p
Drosophila melanogaster, miRTarBase

Content: experimentally tested microRNA to target interactions; genes are those of the organism named

Repressed targets with strong evidence (2):
- grim (grim): GFP reporter assay, In situ hybridization, Luciferase reporter assay, Northern blot (site UCUGGGAAAGGCAGGCUCAAUCAAAGCGCAUUGUGAUUUCUUUUUUGGGUAU); PMID 15989958
- rpr (reaper): GFP reporter assay, In situ hybridization, Luciferase reporter assay, Northern blot (site ACCCAAUUUUAGUUUACUCAUCAAAGCGAUUGUGAUAAUGGUUUUGUUUCUACAAAAA); PMID 15989958
